Endotoxin binding: Schematic overview of the LPS, LBP, CD14 and TLR-4 signal transduction pathway
Burn-induced Heart Failure: Lipopolysaccharide Binding Protein Improves Burn and Endotoxin-induced Cardiac Contractility Deficits. Andreas D. Niederbichler, et al. J Surg Res. ;165(1):128-135. PMC2891338, F1

Endotoxin binding: Schematic overview of the LPS, LBP, CD14 and TLR-4 signal transduction pathway. LBP conveys LPS to membrane-bound or soluble CD14, which is surface-anchored by GPI (Glycosylphosphatidylinositol) of host cells. LPS then comes into contact both with TLR4 and with MD-2, a small protein associated with the TLR-4 ectodomain. MyD88 (myeloid differentiation primary response gene) and the IL-1-receptor-associated kinase (IRAK) are recruited and induce activation of the transcription factor nuclear factor kappa B (NFκB), which leads to downstream gene transcription and production of proinflammatory cytokines such as TNF-α, IL-1β and IL-6.

Automatic matches of the figure's words to Homo sapiens gene names (unchecked): LBP, TLR4, MYD88, TRAF6, IL6
